3-oxoadipate degradation

Organism: Mus musculus
Source: MouseCyc (gene list; steps from MetaCyc)

Identifier: PWY-2361
Synonyms: β-ketoadipate degradation
Pathway class: Carboxylic Acid Degradation
Part of: superpathway of aromatic compound degradation via 3-oxoadipate; toluene degradation III (aerobic) (via p-cresol); superpathway of aerobic toluene degradation; catechol degradation III (ortho-cleavage pathway); aromatic compounds degradation via β-ketoadipate; superpathway of salicylate degradation; mandelate degradation to acetyl-CoA
Expected taxonomic range: Actinobacteria; Fungi; Pseudomonadota

Reaction steps:
1. succinyl-CoA + 3-oxoadipate => succinate + 3-oxoadipoyl-CoA (EC 2.8.3.6; 3-OXOADIPATE-COA-TRANSFERASE-RXN)
2. 3-oxoadipoyl-CoA + coenzyme A <=> succinyl-CoA + acetyl-CoA (EC 2.3.1.174; RXN-3641)

Genes (1): Hadhb
